Reaction: all-trans-adonixanthin = 3-Hydroxyechinenone
Not balanced or not checked.
Compounds:
- all-trans-adonixanthin (MNXM3897; chebi:80217), C40H54O3, charge 0, SMILES CC1=C(/C=C/C(C)=C/C=C/C(C)=C/C=C/C=C(C)/C=C/C=C(C)/C=C/C2=C(C)C(=O)[C@@H](O)CC2(C)C)C(C)(C)C[C@H](O)C1
- 3-Hydroxyechinenone (MNXM734801; chebi:80215), C40H54O2, charge 0, SMILES CC1=C(/C=C/C(C)=C/C=C/C(C)=C/C=C/C=C(C)/C=C/C=C(C)/C=C/C2=C(C)C(=O)[C@@H](O)CC2(C)C)C(C)(C)CCC1

The same reaction in each source database:
- ModelSEED: 3-Hydroxyechinenone = Adonixanthin

Names: BETA-HYDROXYLASE 1 or BETA-CAROTENE HYDROXYLASE 2; R07570_c
EC numbers: 1.14.13.-
Source identifiers: ModelSEED rxn31725
MetaNetX MNXR180031
